Abcg2, Abcb1a mouse PMID:23298861
Organism: Mus musculus
Type: Gene Ontology causal activity model
Gene products: Abcb1a, Abcg2

Activities:
1. activity of Abcb1a [direct assay: PMID 23298861]
   occurs in: arachnoid barrier cell [PMID 23298861]
2. activity of Abcg2 [direct assay: PMID 23298861]
   occurs in: arachnoid barrier cell [PMID 23298861]
3. activity of Abcb1a [direct assay: PMID 23298861]
   occurs in: apical plasma membrane [PMID 23298861]
4. activity of Abcg2 [direct assay: PMID 23298861]
   occurs in: apical plasma membrane [PMID 23298861]
5. activity of Abcg2 [direct assay: PMID 23298861]
   occurs in: basal plasma membrane [PMID 23298861]